Automatic matches of the figure's words to Homo sapiens gene names (unchecked): STS, PYCARD, IRF6, NLRP3, GSDMD, IL18, IL1A, IL1B

Caption: Mechanism of cellular pyroptosis (by Figdraw). One of them is the classical inflammasome pathway under the stimulation of a variety of pathogenic microorganisms, and the body detects pathogen-associated molecular patterns and damage-associated molecular patterns and recruits the assembly of inflammasome NLRP3, which then starts to recruit and activate the precursor of caspase-1 under the mediating effect of articulin ASC to become the mature, shear-functioning effector protein caspase-1. Then, caspase-1 cuts off the C-terminal end of GSDMD, a key protein for pyroptosis, and only the remaining GSDMD-N-terminal end has a pore-forming effect, which eventually localizes on the plasma membrane to form a plasma membrane pore, allowing the release of cellular contents. The second is the nonclassical inflammatory vesicle pathway, which is mediated by LPS, a cell wall component of Gram-negative bacteria, to form mature active caspase-11/4/5, which functions to cleave GSDMD. In addition to different effector protein caspases, the classical pathway process releases large amounts of inflammatory factors IL-1β and IL-18, which accelerate the inflammatory response
Paper: Exploring the Role of Macrophages and Their Associated Structures in Rheumatoid Arthritis. Xin Tian, et al. J Innate Immun. 2025;17(1). PMC11820663, F5
Pathway figure: Cellular pyroptosis (by Figdraw)
